L-rhamnose degradation in Tolumonas auensis (strain DSM 9187 / NBRC 110442 / TA 4)

Class: Carbohydrate degradation

Sub-pathway: glycerone phosphate from L-rhamnose
Step 1 of 3: L-rhamnose isomerase, gene rhaA (Tola_1042), UniProt C4LCV5, EC 5.3.1.14
  L-rhamnopyranose = L-rhamnulose [RHEA:23160]
  Cofactors: Mn(2+)
  Location: Cytoplasm
  Function: Catalyzes the interconversion of L-rhamnose and L-rhamnulose.
  Evidence for the pathway: by sequence model
